Regulator: TFAP2A (transcription factor AP-2 alpha)
Organism: Homo sapiens
Source: CollecTRI2 (part 1 of 2)
Regulator class: DNA-binding transcription factor
Content: signed links from curated resources and from text mining of abstracts (ExTRI2); counts in brackets are statements of an increase or a decrease

Activated targets (251):
- PTGDS: ExTRI2, TFactS; PMID 17574780
- S100B: TFactS, DoRothEA_A (2 up, 0 down); PMID 1321139
- MMP2: ExTRI2, HTRI, TRRUST, TFactS, GEREDB, DoRothEA_A (23 up, 6 down); PMID 10506168, 10589685, 19853299, 19939245, 20145123, 11739124, 11773059, 21147226 and 23 more
- EP300: ExTRI2 (2 up, 0 down); PMID 36430853
- MIP: ExTRI2, TFactS, DoRothEA_A; PMID 12760745, 9421492
- FXN: ExTRI2, NTNU Curated; PMID 20808827
- GJB2: ExTRI2 (4 up, 0 down); PMID 11335942, 27053364
- PDIA4: ExTRI2; PMID 9324314
- TFAP2A (transcription factor AP-2 alpha): TFactS
- FAS: ExTRI2, TRRUST, NTNU Curated, DoRothEA_A; PMID 7528667, 11310795, 12741683, 9573033
- MDM2: ExTRI2; PMID 36707053
- CXCL14: ExTRI2; PMID 38105942
- CITED1: ExTRI2; PMID 9721210, 26643909
- SNHG16: ExTRI2 (3 up, 0 down); PMID 31814916, 32509223
- TCF3: ExTRI2; PMID 1826660
- DIO2: ExTRI2; PMID 36402299
- FOXO1: ExTRI2; PMID 32535226
- CCND2 (cyclin D2): ExTRI2; PMID 9339900
- SLC5A5: ExTRI2; PMID 12475396, 37921808
- MET: ExTRI2 (2 up, 0 down); PMID 19403030
- DCTN6: ExTRI2; PMID 17621592
- KRT14: ExTRI2, TFactS (2 up, 0 down); PMID 9154804, 12192491, 1716766
- LEP: ExTRI2; PMID 9389757, 36836883
- PLAG1: ExTRI2 (2 up, 0 down); PMID 18097540
- FXR2: ExTRI2; PMID 16886907
- MIB2: ExTRI2; PMID 16715130
- PNPLA2: ExTRI2; PMID 23885019
- MIR17HG: ExTRI2; PMID 24068957
- IL3: ExTRI2, NTNU Curated; PMID 10480868, 8454603
- FLG: ExTRI2; PMID 37333234
- CSH2: ExTRI2; PMID 10715552, 11298758
- CRIPTO3: ExTRI2; PMID 32788867
- F2RL3: ExTRI2; PMID 27402844
- KRT4: ExTRI2; PMID 9452892, 8687453
- HSPA4: ExTRI2; PMID 9706866
- PLAUR: ExTRI2, HTRI, TRRUST, TFactS, NTNU Curated, DoRothEA_A (4 up, 0 down); PMID 17317820, 12817472, 9988707, 16361535, 11223863, 12796395, 7531640
- CKB: ExTRI2, NTNU Curated (4 up, 0 down); PMID 15777731
- AXL: ExTRI2 (2 up, 0 down); PMID 19463168
- CDKN1A: ExTRI2, TRRUST, TFactS, GEREDB, NTNU Curated, DoRothEA_A (25 up, 4 down); PMID 20805990, 11420667, 18955504, 21084835, 9473523, 12226108, 16288208, 16867219 and 13 more
- HPGDS: ExTRI2; PMID 10998423
- CA2: ExTRI2; PMID 8463242
- RAD21: ExTRI2; PMID 12145340
- ETS1: ExTRI2, TRRUST, TFactS, NTNU Curated, DoRothEA_A (4 up, 0 down); PMID 1945412, 8247540, 8423991, 23969311
- TH: ExTRI2, TRRUST, TFactS, DoRothEA_A (3 up, 0 down); PMID 11146001, 20100814
- HMGA1: ExTRI2 (3 up, 0 down); PMID 37586214
- TGFB3: ExTRI2, NTNU Curated (2 up, 0 down); PMID 1754378
- BCS1L: ExTRI2; PMID 12642581
- ADAMTS4: ExTRI2 (2 up, 0 down); PMID 36947308
- CDC25C (cell division cycle 25C): ExTRI2; PMID 27093084
- NPY: ExTRI2 (7 up, 0 down); PMID 10847586, 9572272, 8123590
- UCP2: ExTRI2; PMID 12223452, 10333481
- CXCR4: ExTRI2; PMID 16051857
- NEU1: ExTRI2; PMID 30700826, 1348855
- CD44: ExTRI2; PMID 29383121
- BAX: ExTRI2 (3 up, 0 down); PMID 22886241, 14752511, 16533807
- EPHX2: ExTRI2 (2 up, 0 down); PMID 26341485
- GZMB: ExTRI2; PMID 2233710
- GSDMD: ExTRI2 (3 up, 0 down); PMID 33609534
- LGALS1: ExTRI2 (4 up, 0 down); PMID 10715552, 11669459, 12062896
- PNMT: ExTRI2, NTNU Curated (21 up, 0 down); PMID 9795195, 19539715, 9603193, 12746560, 12438097, 12021400, 21039521
- IGFBP3: ExTRI2, TFactS; PMID 17875680, 23810988
- ADCYAP1: ExTRI2; PMID 21039521
- GLP2R (glucagon like peptide 2 receptor): ExTRI2; PMID 32788867
- ITGAM: ExTRI2; PMID 1347945
- CHAT: ExTRI2; PMID 9387876
- IGFBP5: ExTRI2, HTRI, TRRUST, TFactS, GOA, DoRothEA_A (8 up, 0 down); PMID 7559606, 15956342, 14573793, 18809517
- TRBV20OR9-2: ExTRI2; PMID 12829850
- HOXA9: ExTRI2, NTNU Curated, Pavlidis2021 (5 up, 0 down); PMID 23660297
- ADA: ExTRI2; PMID 9765260
- MC1R: ExTRI2 (2 up, 0 down); PMID 28249010
- WNT3A (Wnt family member 3A): ExTRI2; PMID 23613470
- NQO1: ExTRI2, NTNU Curated (2 up, 0 down); PMID 10206277, 8602872, 32432738, 11035254
- DST: ExTRI2; PMID 8049559
- UBE2T: ExTRI2; PMID 36338541
- DBH: ExTRI2, TRRUST, TFactS, NTNU Curated, DoRothEA_A (5 up, 0 down); PMID 11146001, 9763470
- SLC19A1: TRRUST, TFactS, DoRothEA_A (2 up, 0 down); PMID 12228234
- VEGFA: ExTRI2, HTRI, TRRUST, TFactS, NTNU Curated, DoRothEA_A (14 up, 8 down); PMID 9049304, 11731421, 14744778, 21147226, 12741683, 15671555, 20466060, 20805990 and 16 more
- LNPEP: ExTRI2, TRRUST, SIGNOR, GEREDB (8 up, 0 down); PMID 15894523, 14527672, 11798181, 11517297, 10448104, 14985357
- SLC39A3: ExTRI2; PMID 21940908
- DACT2: ExTRI2; PMID 31866302
- TNF: ExTRI2 (7 up, 1 down); PMID 9162057, 11991968, 11952158, 8886268, 8219230, 10721723, 1909740, 1550865 and 6 more
- TFAM: ExTRI2; PMID 26643909
- RUNDC3B: ExTRI2; PMID 17363581
- SP3: ExTRI2 (2 up, 0 down); PMID 16024108, 10446912
- DNMT3A: ExTRI2 (2 up, 0 down); PMID 27906176
- SLC2A1: ExTRI2 (4 up, 0 down); PMID 33580997
- CDC42: ExTRI2; PMID 33742988
- KRT16: ExTRI2 (3 up, 0 down); PMID 31337972
- KRT15 (keratin 15): ExTRI2; PMID 38105942
- APOE: ExTRI2 (7 up, 1 down); PMID 8922411, 10037142, 22325097, 15181251, 12595566, 10966787
- GPX1: ExTRI2; PMID 22964634
- BMP2: GOA
- SLC16A1: ExTRI2, GEREDB (4 up, 0 down); PMID 19033536
- MPG (N-methylpurine DNA glycosylase): ExTRI2, TRRUST, TFactS, DoRothEA_A (3 up, 0 down); PMID 10563836, 7832991
- ADM: ExTRI2, HTRI, TRRUST, TFactS, SIGNOR, DoRothEA_A (5 up, 0 down); PMID 10848972, 9480831, 17719138, 12630823
- TRPM1: ExTRI2 (3 up, 0 down); PMID 28249010
- SYN2: ExTRI2, TFactS (2 up, 0 down); PMID 19842069, 7592648, 8034599
- FGFR4: ExTRI2; PMID 12642581
- TPRG1: ExTRI2 (2 up, 0 down); PMID 36410635
- CLU: ExTRI2; PMID 15313936
- LGALS4: ExTRI2; PMID 10446912
- TP73: ExTRI2; PMID 10574463
- IGFBP1: ExTRI2; PMID 32535226
- MYOD1: ExTRI2, TFactS; PMID 8120060
- EZH2: ExTRI2 (4 up, 0 down); PMID 34210752
- FUS: ExTRI2; PMID 17468515
- EGFR: ExTRI2, TRRUST, TFactS, NTNU Curated, DoRothEA_A (4 up, 4 down); PMID 8621697, 16449191, 14522076, 18042070, 12192491, 20726781
- MEIS1: ExTRI2, NTNU Curated, Pavlidis2021 (5 up, 0 down); PMID 23660297
- DLEC1: ExTRI2; PMID 37747672
- CALB2: ExTRI2, TFactS, NTNU Curated (3 up, 0 down); PMID 12359331
- ICAM1: ExTRI2, GEREDB (8 up, 0 down); PMID 8962096, 12952965, 11060030, 16117797
- SLTM: ExTRI2; PMID 35563688
- NR3C1: ExTRI2, TRRUST, TFactS, NTNU Curated, DoRothEA_A (5 up, 1 down); PMID 7794935, 9015328, 10804232
- VAMP2: ExTRI2; PMID 14985357
- SPP1: ExTRI2; PMID 17695722, 31760068
- CYP11A1: ExTRI2, TRRUST, TFactS, DoRothEA_A (7 up, 0 down); PMID 10446912, 12145340, 17213386, 17594537, 21195129
- PSG4: ExTRI2; PMID 33824285
- IGF2: ExTRI2, NTNU Curated (3 up, 0 down); PMID 9771969, 10051455
- CXCL8: ExTRI2 (2 up, 0 down); PMID 11418672, 12561382, 15546258, 22468095
- ST3GAL5: ExTRI2 (2 up, 0 down); PMID 15890474
- ODC1: ExTRI2; PMID 7729426, 2693021
- PLAT: ExTRI2, TFactS; PMID 2167321, 2542775, 9851700
- SREBF1: ExTRI2; PMID 10514488
- CHGA: ExTRI2, TFactS; PMID 11014230
- PTK2: ExTRI2; PMID 32040695
- INHA: ExTRI2; PMID 25358080
- DROSHA: ExTRI2; PMID 22554933
- CGB3: ExTRI2, TRRUST, GEREDB (6 up, 0 down); PMID 10648798, 14715707, 21303946, 9182571
- PLK2 (polo like kinase 2): ExTRI2; PMID 33264079
- PDGFRB: ExTRI2; PMID 32415222
- ITGB1: ExTRI2; PMID 22648170, 33073486, 19033387
- ALCAM: ExTRI2 (2 up, 0 down); PMID 23667173
- GTF3C2: ExTRI2; PMID 36707053
- SLC39A1: ExTRI2; PMID 21940908
- PTGER4: ExTRI2 (5 up, 1 down); PMID 17237224, 21879499, 29100274
- BAG3: ExTRI2; PMID 19282432
- BRF1: ExTRI2; PMID 36707053
- CGA: ExTRI2, TRRUST, TFactS, NTNU Curated, DoRothEA_A (2 up, 0 down); PMID 10648798, 11014230, 12062896
- FSCN1: ExTRI2; PMID 36161699
- CTNNAL1: ExTRI2, NTNU Curated (7 up, 0 down); PMID 22359570
- TLR2: ExTRI2 (2 up, 0 down); PMID 23680675
- CDKN3: ExTRI2 (2 up, 0 down); PMID 17621592, 9626468
- YAP1 (Yes1 associated transcriptional regulator): ExTRI2 (2 up, 0 down); PMID 30496783, 30771899
- CSH1: HTRI, TRRUST, TFactS, DoRothEA_A; PMID 10715552
- PTGDR: ExTRI2 (6 up, 0 down); PMID 36410635, 33580997
- KRT5: ExTRI2, TRRUST, TFactS, DoRothEA_A (2 up, 0 down); PMID 12024040, 32659254
- NFKBIA: ExTRI2 (2 up, 0 down); PMID 27391154
- SYBU: ExTRI2; PMID 37349285
- HPN: ExTRI2, NTNU Curated; PMID 10411637
- DCT: ExTRI2 (2 up, 0 down); PMID 28249010
- FMR1: ExTRI2, HTRI, DoRothEA_A; PMID 16886907, 15930016, 10612627
- CNP: ExTRI2; PMID 11032883
- STRAP: ExTRI2; PMID 36581319
- PITX2: GEREDB; PMID 18358466
- CACNA1A: ExTRI2; PMID 34363923
- TFRC: ExTRI2; PMID 22648170, 31895934
- CCL2: ExTRI2; PMID 19022887
- ACADVL: ExTRI2, GEREDB (2 up, 0 down); PMID 14611808, 10607478
- KCTD10: ExTRI2, HTRI; PMID 19154347
- FPR2: ExTRI2; PMID 32916203
- VEGFC: ExTRI2; PMID 24413079
- PTHLH: ExTRI2; PMID 7812198
- HK2: ExTRI2, TFactS; PMID 36410635
- SLC25A5: ExTRI2; PMID 10393330
- GJA1: ExTRI2; PMID 20473696, 23885125
- GCLC: ExTRI2; PMID 34889562
- DUSP2: ExTRI2; PMID 8649402
- ECM1: ExTRI2, TRRUST, SIGNOR (4 up, 0 down); PMID 17187826, 24023917
- DEK: ExTRI2; PMID 27499261
- LINC00511: ExTRI2; PMID 31395854
- CDKN1B: ExTRI2; PMID 19672266
- ERBB2: ExTRI2, TRRUST, TFactS, NTNU Curated, DoRothEA_A (37 up, 2 down); PMID 10698518, 15870067, 18218085, 22577344, 11485026, 19906305, 12741683, 16108032 and 22 more
- CHD5: ExTRI2; PMID 24454811, 24243398
- GH1 (growth hormone 1): ExTRI2, TFactS (3 up, 0 down); PMID 2308836, 1427648, 2822255, 14673137, 10715552
- IVL: ExTRI2, NTNU Curated (2 up, 0 down); PMID 12192491, 9219563
- LINC00339: ExTRI2; PMID 29706346
- BSCL2: ExTRI2; PMID 25757906
- DDIT3: ExTRI2; PMID 17468515
- ERBB3: ExTRI2, GOA, GEREDB, NTNU Curated (8 up, 0 down); PMID 11278550, 18358466, 11859873, 16036108, 9242460
- CRABP2: ExTRI2, TRRUST, SIGNOR, GEREDB, DoRothEA_A (7 up, 0 down); PMID 17187826, 8660922
- GRK3: ExTRI2 (2 up, 0 down); PMID 17255468, 17583697
- ITPR1: ExTRI2, TFactS; PMID 10095099
- INSR: ExTRI2 (4 up, 1 down); PMID 16707431, 31533003, 18310298, 27246738
- ASIC1: ExTRI2; PMID 23595764
- FTH1: ExTRI2; PMID 32432738
- NEU4: ExTRI2 (3 up, 0 down); PMID 30700826
- ZFP36: ExTRI2 (3 up, 0 down); PMID 7559666, 19925787
- ITPKA: ExTRI2 (3 up, 0 down); PMID 32015686
- PRKCA: ExTRI2, TRRUST, DoRothEA_A (3 up, 0 down); PMID 12269829
- CRYAB: ExTRI2, TRRUST, SIGNOR (4 up, 0 down); PMID 21556774
- PPARG: ExTRI2 (2 up, 1 down); PMID 12851309, 16751623, 36836883
- HOXA7: ExTRI2, NTNU Curated, Pavlidis2021 (5 up, 0 down); PMID 23660297
- NFE2L2: ExTRI2; PMID 32432738
- SCD: ExTRI2, TFactS; PMID 8939924
- RAF1: ExTRI2; PMID 23224762
- CSF2: ExTRI2; PMID 7867077
- TGFA: ExTRI2, TFactS (5 up, 0 down); PMID 11952158, 18579641, 10076050
- FASN: ExTRI2; PMID 37626050
- PDGFRA: ExTRI2; PMID 20943952
- SLC12A4: ExTRI2; PMID 14976052
- GPNMB: ExTRI2; PMID 26581806
- HOXA2: ExTRI2; PMID 10068641
- INS: ExTRI2; PMID 30670068
- NFIB: ExTRI2; PMID 24067654
- KIT: ExTRI2, TRRUST, TFactS, NTNU Curated, DoRothEA_A (6 up, 0 down); PMID 20805990, 11310795, 21147226, 15671555, 9810513, 9687504, 11596105, 9365536 and 5 more
- SELP: ExTRI2; PMID 18809237
- RNU4-2: ExTRI2; PMID 2850259
- TAF7: ExTRI2, HTRI, TRRUST, TFactS, DoRothEA_A (2 up, 0 down); PMID 12364593
- CD82: ExTRI2, TRRUST (3 up, 0 down); PMID 15580298, 12527206
- MIR944: ExTRI2; PMID 26202967
- ESR1 (estrogen receptor 1): ExTRI2 (3 up, 1 down); PMID 9850080, 22976807, 19458056, 10497269, 17187826, 28233809, 29181055, 15467710
- SULT1E1 (sulfotransferase family 1E member 1): ExTRI2, TRRUST, SIGNOR (4 up, 0 down); PMID 17187826
- SOX9 (SRY-box transcription factor 9): ExTRI2, GEREDB, NTNU Curated (3 up, 0 down); PMID 12511599, 14969394
- AVP: ExTRI2 (2 up, 0 down); PMID 21554635, 11741329, 9389510, 12169772
- TIMP2: ExTRI2, TRRUST, TFactS, DoRothEA_A (2 up, 0 down); PMID 8810321, 23660954
- DCC: ExTRI2, SIGNOR (3 up, 0 down); PMID 19745029
- SOD1: GEREDB; PMID 8798715
- TNK1: ExTRI2 (2 up, 0 down); PMID 19481140
- ADRA1B: ExTRI2; PMID 9415711
- UNG: ExTRI2; PMID 19411194
- PRL: ExTRI2; PMID 32535226
- PENK: ExTRI2, TFactS, DoRothEA_A (2 up, 0 down); PMID 1321139, 2538722, 1695733, 19912894
- BRS3: ExTRI2, TRRUST, GEREDB, NTNU Curated (6 up, 0 down); PMID 17355223
- CDH1: ExTRI2, HTRI, TRRUST, TFactS, DoRothEA_A (13 up, 3 down); PMID 12391156, 17224907, 12741683, 31701656, 15671555, 23660954, 11596105, 11310795 and 9 more
- FOS (Fos proto-oncogene, AP-1 transcription factor subunit): ExTRI2; PMID 8681975
- LIPA: ExTRI2, NTNU Curated (3 up, 0 down); PMID 9799798
- CAT: ExTRI2; PMID 11423987, 9674946
- PAX3: ExTRI2; PMID 21169220
- MADCAM1: ExTRI2; PMID 9162097
- ADIPOQ: ExTRI2 (3 up, 2 down); PMID 21345437, 23630130, 36836883, 22753217, 33750967, 23381555
- PTGS2: ExTRI2, TRRUST, TFactS, GEREDB, DoRothEA_A (12 up, 1 down); PMID 16423197, 25669978, 10724331, 12123737, 9068062, 20728594, 14555539
- HMOX1: ExTRI2, TRRUST, TFactS, NTNU Curated, DoRothEA_A (3 up, 1 down); PMID 8016102, 32432738, 22753217, 8216309, 28749936
- OTUB1 (OTU deubiquitinase, ubiquitin aldehyde binding 1): ExTRI2; PMID 35494004
- SPHK1: ExTRI2, TFactS (4 up, 0 down); PMID 26073327, 17555548, 14729073
- PMEL (premelanosome protein): ExTRI2 (2 up, 0 down); PMID 28249010
- SMPD1: ExTRI2, HTRI, TFactS, DoRothEA_A (3 up, 0 down); PMID 10224156
- ENDOU: ExTRI2; PMID 12801640
- DGAT1: ExTRI2 (2 up, 0 down); PMID 16306352, 12401709
- HSD11B1: ExTRI2; PMID 23512810
- CGB5 (chorionic gonadotropin subunit beta 5): ExTRI2 (4 up, 0 down); PMID 14715707, 10648798, 21303946, 26503785, 25063728
- GAST: ExTRI2, TRRUST, DoRothEA_A; PMID 2566164
- MLPH (melanophilin): ExTRI2 (2 up, 0 down); PMID 28249010
- PTEN: ExTRI2, TRRUST (6 up, 0 down); PMID 18316341
- DRD1: ExTRI2, TFactS; PMID 21978078
- DCBLD2: ExTRI2, TRRUST; PMID 22468095, 20525283, 18443366
- AMH: ExTRI2 (2 up, 0 down); PMID 15383177, 21693691
- NME3: ExTRI2, HTRI, TRRUST, TFactS, DoRothEA_A (3 up, 0 down); PMID 9067290
- MEST: ExTRI2; PMID 22753217
- SLC9A1: ExTRI2; PMID 7737975, 18951995, 12619893
- HRK: ExTRI2 (4 up, 0 down); PMID 23159945, 25674231
- UCP1: ExTRI2 (7 up, 2 down); PMID 23885019, 27923808, 30275401, 8675663, 11784294, 26643909, 12023879, 11709076

Repressed targets (129):
- ABCA1 (ATP binding cassette subfamily A member 1): ExTRI2, NTNU Curated (0 up, 14 down); PMID 17556657, 18845787, 24463557, 21345437
- ABCB11 (ATP binding cassette subfamily B member 11): ExTRI2; PMID 22262466, 25274209
- ABCC1 (ATP binding cassette subfamily C member 1 (ABCC1 blood group)): ExTRI2; PMID 28439677
- ABCC2 (ATP binding cassette subfamily C member 2): ExTRI2; PMID 31316180
- ACACA (acetyl-CoA carboxylase alpha): ExTRI2; PMID 19805143
- ACAN (aggrecan): ExTRI2, TFactS, GEREDB (0 up, 4 down); PMID 14969394, 12081893, 33038379
- ACE2 (angiotensin converting enzyme 2): ExTRI2; PMID 36287912
- ACHE (acetylcholinesterase (Yt blood group)): ExTRI2, TRRUST, TFactS, DoRothEA_A (0 up, 3 down); PMID 7559515, 9571041
- ADAM17 (ADAM metallopeptidase domain 17): ExTRI2 (0 up, 2 down); PMID 27852742
- ADRB3 (adrenoceptor beta 3): ExTRI2; PMID 34033143
- AFP (alpha fetoprotein): ExTRI2, NTNU Curated (0 up, 2 down); PMID 11278660
- AHR (aryl hydrocarbon receptor): ExTRI2 (1 up, 1 down); PMID 8687453
- AKT1 (AKT serine/threonine kinase 1): ExTRI2 (1 up, 2 down); PMID 29518009, 33753551
- ALB (albumin): ExTRI2; PMID 11278660
- APOBEC3B (apolipoprotein B mRNA editing enzyme catalytic subunit 3B): ExTRI2; PMID 35020946
- APP (amyloid beta precursor protein): ExTRI2, HTRI, TRRUST, DoRothEA_A; PMID 17651731, 32323475
- ATP2A3 (ATPase sarcoplasmic/endoplasmic reticulum Ca2+ transporting 3): ExTRI2; PMID 30657210
- ATP6AP2 (ATPase H+ transporting accessory protein 2): ExTRI2; PMID 27689008
- BACE1 (beta-secretase 1): ExTRI2, TRRUST, DoRothEA_A; PMID 15059977, 14701757, 22553349
- BARX1 (BARX homeobox 1): ExTRI2 (0 up, 2 down); PMID 30443989
- BCL2 (BCL2 apoptosis regulator): ExTRI2, HTRI, TRRUST, DoRothEA_A (4 up, 7 down); PMID 12391156, 16533807, 12741683, 22886241, 25322930, 25674231, 21850486, 11310795 and 3 more
- BCL2L1 (BCL2 like 1): ExTRI2; PMID 17384650, 25674231
- BIRC3 (baculoviral IAP repeat containing 3): ExTRI2; PMID 25674231
- BMP4 (bone morphogenetic protein 4): ExTRI2, GOA; PMID 32415222
- BST2 (bone marrow stromal cell antigen 2): ExTRI2 (0 up, 4 down); PMID 31447307, 23840623, 19478868, 32764749
- C3 (complement C3): ExTRI2, NTNU Curated (0 up, 2 down); PMID 11278660
- CASP3 (caspase 3): ExTRI2 (1 up, 3 down); PMID 23292806, 18358093, 20813180
- CD2 (CD2 molecule): ExTRI2; PMID 11181063
- CD274 (CD274 molecule): ExTRI2 (3 up, 2 down); PMID 37330579, 37083077, 31534499
- CD28 (CD28 molecule): ExTRI2 (0 up, 2 down); PMID 11285224, 12829850
- CD4 (CD4 molecule): ExTRI2 (5 up, 14 down); PMID 16116206, 24473078, 25118280, 15611114, 29514909, 23151229, 12829850, 34037423 and 5 more
- CEBPA (CCAAT enhancer binding protein alpha): ExTRI2, TFactS, GOA, GEREDB, NTNU Curated (1 up, 24 down); PMID 19089912, 11050170, 11688971, 10588870, 24732798, 24374663
- CFTR (CF transmembrane conductance regulator): ExTRI2, TRRUST, TFactS, DoRothEA_A (1 up, 1 down); PMID 10652362, 28438500, 25879443, 33167369
- CHRNA7 (cholinergic receptor nicotinic alpha 7 subunit): ExTRI2, NTNU Curated (0 up, 5 down); PMID 21979958, 26198568
- CIDEC (cell death inducing DFFA like effector c): ExTRI2; PMID 25477509
- COL10A1 (collagen type X alpha 1 chain): GEREDB; PMID 14969394
